Organism: Colwellia psychrerythraea (strain 34H / ATCC BAA-681) (Vibrio psychroerythus)

Member: Anhydro-N-acetylmuramic acid kinase, gene anmK (CPS_4725), UniProt Q47V03, EC 2.7.1.170
  1,6-anhydro-N-acetyl-beta-muramate + ATP + H2O = N-acetyl-D-muramate 6-phosphate + ADP + H(+) [RHEA:24952]
  Evidence for the pathway: by sequence model
Member: N-acetylmuramic acid 6-phosphate etherase, gene murQ (CPS_2881), UniProt Q480D3, EC 4.2.1.126
  N-acetyl-D-muramate 6-phosphate + H2O = N-acetyl-D-glucosamine 6-phosphate + (R)-lactate [RHEA:26410]
  Evidence for the pathway: by sequence model

Pathway: 1,6-anhydro-N-acetylmuramate degradation (amino-sugar metabolism) in Colwellia psychrerythraea (strain 34H / ATCC BAA-681) (Vibrio psychroerythus).
